Vim: innate immunity interactions
Curated in InnateDB. Organism: Mus musculus.

Eed physically associates with Vim (physical association). coimmunoprecipitation, stem cell, embryo, PMID 24457600